Glycolysis in Chlorobium limicola (strain DSM 245 / NBRC 103803 / 6330)

Class: Carbohydrate degradation

Sub-pathway: pyruvate from D-glyceraldehyde 3-phosphate
Step 2 of 5: Phosphoglycerate kinase, gene pgk (Clim_2515), UniProt B3EIM1, EC 2.7.2.3
  (2R)-3-phosphoglycerate + ATP = (2R)-3-phospho-glyceroyl phosphate + ADP [RHEA:14801]
  Location: Cytoplasm
  Evidence for the pathway: by sequence model
Step 3 of 5: 2,3-bisphosphoglycerate-dependent phosphoglycerate mutase, gene gpmA (Clim_1938), UniProt B3EFK8, EC 5.4.2.11
  (2R)-2-phosphoglycerate = (2R)-3-phosphoglycerate [RHEA:15901]
  Evidence for the pathway: by sequence model
Step 4 of 5: Enolase, gene eno (Clim_0186), UniProt B3EEQ2, EC 4.2.1.11
  (2R)-2-phosphoglycerate = phosphoenolpyruvate + H2O [RHEA:10164]
  Cofactors: Mg(2+)
  Location: Cytoplasm. Secreted. Cell surface
  Function: Catalyzes the reversible conversion of 2-phosphoglycerate (2-PG) into phosphoenolpyruvate (PEP). It is essential for the degradation of carbohydrates via glycolysis.
  Evidence for the pathway: by sequence model
